Oxtr (MGI:MGI:109147)
Organism: Mus musculus
Type: Gene Ontology causal activity model

Annotated activities:
- Oxtr acts causally upstream of or within positive regulation of blood pressure [genetic interaction: PMID 12486173]